OptFlux repository model iTZ479: Histidine Biosynthesis
Organism: Thermotoga maritima MSB8
9 reactions and 10 genes.

- ATP + 5-Phospho-alpha-D-ribose 1-diphosphate <=> Diphosphate + 1-(5-Phosphoribosyl)-ATP in the cytoplasm. ATP phosphoribosyltransferase reversible, encoded by TM_1042 and TM_1043.
- H2O + 1-(5-Phosphoribosyl)-ATP => H+ + Diphosphate + 1-(5-Phosphoribosyl)-AMP in the cytoplasm. phosphoribosyl-ATP pyrophosphatase (EC 3.6.1.31), encoded by TM_1035.
- H2O + 1-(5-Phosphoribosyl)-AMP => 1-(5-Phosphoribosyl)-5-[(5-phosphoribosylamino)methylideneamino]imidazole-4-carboxamide in the cytoplasm. phosphoribosyl-AMP cyclohydrolase (EC 3.5.4.19), encoded by TM_1035.
- 1-(5-Phosphoribosyl)-5-[(5-phosphoribosylamino)methylideneamino]imidazole-4-carboxamide => 5-[(5-phospho-1-deoxyribulos-1-ylamino)methylideneamino]-1-(5-phosphoribosyl)imidazole-4-carboxamide in the cytoplasm. 1-(5-phosphoribosyl)-5-[(5-phosphoribosylamino)methylideneamino)imidazole-4-carboxamide isomerase (irreversible), encoded by TM_1037.
- L-Glutamine + 5-[(5-phospho-1-deoxyribulos-1-ylamino)methylideneamino]-1-(5-phosphoribosyl)imidazole-4-carboxamide => 5-Amino-1-(5-Phospho-D-ribosyl)imidazole-4-carboxamide + D-erythro-1-(Imidazol-4-yl)glycerol 3-phosphate + L-Glutamate + H+ in the cytoplasm. Imidazole-glycerol-3-phosphate synthase (EC 2.4.2.-, 4.1.3.-, 4.3.2.), encoded by TM_1036 and TM_1038.
- D-erythro-1-(Imidazol-4-yl)glycerol 3-phosphate => H2O + 3-(Imidazol-4-yl)-2-oxopropyl phosphate in the cytoplasm. imidazoleglycerol-phosphate dehydratase (EC 4.2.1.19), encoded by TM_1039.
- L-Glutamate + 3-(Imidazol-4-yl)-2-oxopropyl phosphate <=> 2-Oxoglutarate + L-Histidinol phosphate in the cytoplasm. histidinol-phosphate transaminase reversible (EC 2.6.1.9), encoded by TM_1040.
- H2O + L-Histidinol phosphate => L-Histidinol + Phosphate in the cytoplasm. histidinol-phosphatase (EC 3.1.3.15), encoded by TM_0804.
- H2O + L-Histidinol + 2 NAD+ => 3 H+ + L-Histidine + 2 NADH in the cytoplasm. histidinol dehydrogenase (EC 1.1.1.23), encoded by TM_1041.

Genes: TM_1042, TM_1043, TM_1041, TM_0804, TM_1040, TM_1036, TM_1038, TM_1039, TM_1035, TM_1037